Pathway: IMP biosynthesis via de novo pathway
Organism: Leptospira biflexa serovar Patoc (strain Patoc 1 / Ames)

Class: Purine metabolism

Sub-pathway: 5-amino-1-(5-phospho-D-ribosyl)imidazole from N(2)-formyl-N(1)-(5-phospho-D-ribosyl)glycinamide
Step 1 of 2: Phosphoribosylformylglycinamidine synthase subunit PurL, gene purL (LBF_2099), UniProt B0SB88, EC 6.3.5.3
  N(2)-formyl-N(1)-(5-phospho-beta-D-ribosyl)glycinamide + L-glutamine + ATP + H2O = 2-formamido-N(1)-(5-O-phospho-beta-D-ribosyl)acetamidine + L-glutamate + ADP + phosphate + H(+) [RHEA:17129]
  Location: Cytoplasm
  Evidence for the pathway: by sequence model

Sub-pathway: 5-formamido-1-(5-phospho-D-ribosyl)imidazole-4-carboxamide from 5-amino-1-(5-phospho-D-ribosyl)imidazole-4-carboxamide (10-formyl THF route)
Step 1 of 1: Bifunctional purine biosynthesis protein PurH, gene purH (LBF_1416), UniProt B0SGW3, EC 2.1.2.3, 3.5.4.10
  (6R)-10-formyltetrahydrofolate + 5-amino-1-(5-phospho-beta-D-ribosyl)imidazole-4-carboxamide = 5-formamido-1-(5-phospho-D-ribosyl)imidazole-4-carboxamide + (6S)-5,6,7,8-tetrahydrofolate [RHEA:22192]
  IMP + H2O = 5-formamido-1-(5-phospho-D-ribosyl)imidazole-4-carboxamide [RHEA:18445]
  Evidence for the pathway: by sequence model

Sub-pathway: IMP from 5-formamido-1-(5-phospho-D-ribosyl)imidazole-4-carboxamide
Step 1 of 1: Bifunctional purine biosynthesis protein PurH, gene purH (LBF_1416), UniProt B0SGW3, EC 2.1.2.3, 3.5.4.10
  (6R)-10-formyltetrahydrofolate + 5-amino-1-(5-phospho-beta-D-ribosyl)imidazole-4-carboxamide = 5-formamido-1-(5-phospho-D-ribosyl)imidazole-4-carboxamide + (6S)-5,6,7,8-tetrahydrofolate [RHEA:22192]
  IMP + H2O = 5-formamido-1-(5-phospho-D-ribosyl)imidazole-4-carboxamide [RHEA:18445]
  Evidence for the pathway: by sequence model
